Regulated operon: glyQS
Species: Bacillus subtilis 168
Database: DBTBS 4.1

Genes; Synonyms; Direction; Genome position; function, COG ID and conserved groups, where given
glyQ; yqfJ; -; 2607762..2608649; COG0752J; glyQ-BAC glyQ-LAB glyQ-STR
glyS; yqfK; -; 2605730..2607769; COG0751J; x0027-CLO
Operon evidence: Genome analysis
Reference:
Comments: Transcriptional readthrough occurs at the stem-loop upstream of glyQ if uncharged glycine tRNA binds to the T-box motif in the nascent mRNA transcript. The tRNA anticodon binds to the GGC codon in the sequence AAAGGCAUU in the glyQ leader mRNA.
Binding factor
Regulation; Location; Absolute position; Binding seq.(cis-element); Experimental evidence
TrnB-Gly1; Positive; ND; 2608746..2608771; GCAACTAGGGTGGAACCGCGGGAGAA
Grundy FJ, et al. (2002): RO RG SDM Yousef MR, et al. (2005): Size-exclusion filtration
TrnD-Gly; Positive; ND; 2608746..2608771; GCAACTAGGGTGGAACCGCGGGAGAA
Grundy FJ, et al. (2002): RO RG SDM Yousef MR, et al. (2005): Size-exclusion filtration
TrnI-Gly; Positive; ND; 2608746..2608771; GCAACTAGGGTGGAACCGCGGGAGAA
Grundy FJ, et al. (2002): RO RG SDM Yousef MR, et al. (2005): Size-exclusion filtration
TrnJ-Gly; Positive; ND; 2608746..2608771; GCAACTAGGGTGGAACCGCGGGAGAA
Grundy FJ, et al. (2002): RO RG SDM Yousef MR, et al. (2005): Size-exclusion filtration
Terminator sequence; Absolute position; Position from stop codon; Free energy [kcal/mol]
Downstream of
CGCGGGAGAACTCTCGTCCCTATGTTTGCGGCTGGCAAGCATAGAGACGGGAGTTTTTTGGTTGCTGC >>>>>>>>>>>>>>>>>>> <<<<<<<<<<<<<<<<<<<
glyQ
